Transcription factor: DDX5 (DEAD-box helicase 5)
Species: Homo sapiens
Database: OmniPath curated transcription factor targets

Targets, with the resources that list them (1):
- IGF2 (insulin like growth factor 2): CollecTRI, TRRUST; PMID 20966046
